Kit receptor signaling pathway
Organism: Rattus norvegicus. WikiPathways WP147.
This pathway was inferred from Homo sapiens pathway WP304(r21319)] with a 100% conversion rate.
Classified as: Stem Cell Factor signaling pathway

Kit is a receptor protein tyrosine kinase, which is a receptor for stem cell factor or kit ligand. Signaling through Kit is important for formation of red cells, lymphocytes, mast cells and platelets among others. Binding of Kit receptor to stem cell factor leads to an intracellular cascade of events that includes activation of PI 3-kinase, Src family kinases and PLC gamma. Activating mutations in the Kit receptor are associated with several human malignancies include leukemias, gastrointestinal stromal tumors and mastocytomas.

Source: NetPath http://www.netpath.org/pathways?path_id=NetPath_6

NetPath 6; cellmap:6 - Kit Receptor Signaling Pathway. The Kit Receptor signaling pathway was kindly reviewed by Imke Ehlers in Peter Besmer’s lab.  This cancer signaling pathway is available at Cancer Cell Map (http://cancer.cellmap.org) and NetPath (http://www.netpath.org) and is part of a collaborative project between the Computational Biology Center at Memorial Sloan-Kettering Cancer Center (http://cbio.mskcc.org), PandeyLab at Johns Hopkins University (http://pandeylab.igm.jhmi.edu) and Institute of Bioinformatics (http://www.ibioinformatics.org).  If you use this pathway, you must cite the Cancer Cell Map and NetPath websites until the pathway is published.

http://cancer.cellmap.org; http://www.netpath.org

Steps of the pathway (the order is not curated; it follows the arrows of the diagram):
1. Kitlg -> Kitlg
2. Kit is linked to p85 complex
3. Kit -> Stat5a
4. Kit -> Prkca
5. p85 complex -> Pik3r1
6. p85 complex -> Pik3r2
7. Pik3r1 -> Crk
8. Crk -> Crk
9. Stat5a -> Stat5b
10. Prkca -> Kit
11. Kit is linked to D
12. Kit -> Ptpn11
13. Kit is linked to Shc1
14. Kit -> Grb2
15. Shc1 -> Kit
16. Shc1 -> Grb2
17. Grb2 -> Sos1
18. Sos1 -> Hras
19. Hras -> Raf1
20. Raf1 -> Map2k1
21. Cbl -> Pik3r1
22. Cbl is linked to Cbl
23. Socs1 -> Vav1
24. Socs1 -> Vav2
25. Crkl -> Cbl
26. Ptpn6 -> Kit
27. Ptpn6 -> Crk
28. Dok1 -> Dok1 (dashed line)
29. Dok1 -> Src
30. Dok1 -> Rasa1
31. Tec is linked to Dok1
32. Tec is linked to Lyn
33. Tec -> Lyn
34. Jak2 is linked to Grb10
35. Jak2 -> Stat1
36. Grb10 -> Akt1
37. Akt1 -> Bad
38. Stat1 -> Hck
39. Stat1 -> Stat5b
40. Rps6ka1 -> Mitf
41. Mitf -> Mitf
42. Mitf -> Ep300
43. Mapk1 -> Mitf
44. Stat3 -> Stat5a

Also drawn, without a connecting line: Sh3kbp1

Gene products (67): Grb7, Pik3r1, Pik3r2, Shc1, Csf2rb, Grb2, Socs6, Socs4, Socs5, Cish, Cltc, Crk, Src, Plce1, Jak2, Grap, Ptpru, Stap1, Prkca, Plcg1, Stat1, Stat5a, Stat5b, Pik3cg, Sh2b2, Grb10, Akt1, Tec, Lyn, Dok1, Ptpn6, Ptpn11, Epor, Rps6ka1, Mitf, Mapk1, Abl1, Inpp5d, Fgr, Hck, Yes1, Rasa1, Fes, Crkl, Cbl, Socs1, Vav1, Vav2, Matk, Bad, Sos1, Ep300, Fyn, Prkcb, Hras, Raf1, Spred2, Spred1, Sh3kbp1, Cblb, Tnfrsf10b, Btk, Kit, Kitlg, Map2k1, Stat3, Mpdz

Diagram labels: Accession Number: NetPath 6; cellmap:6; Receptor; CY->PM; Ligand; Molecule in the pathway; Proteins in a complex interaction; Enzyme complex; Molecular association; (Protein-protein interaction); Reaction through unknown mechanisms/molecules; Autophosphorlation; Acetylation; Deacetylation; Glycosylation; Methylation; Demethylation; Palmitoylation; Phosphorylation; Dephosphorylation; Proteolytic cleavage; Sumoylation; Desumoylation; Ubiquitination; Deubiquitination; Activation; Inhibition; Recruitment; Control; Translocation; Cytoplasm; Extracellular; Endosome; Endoplasmic reticulum; Golgi apparatus; Mitochondrion; Nucleus; Plasma Membrane